SART1 (squamous cell carcinoma antigen recognized by T cells)
Signalling relations curated in SPIKE. Organism: Homo sapiens.

- Upstream: ATM regulates (effect not stated) SART1 by phosphorylation [Matsuoka 2007, PMID 17525332]
- Interacts with: RNPS1 (Y2H) [PMID 17145710]; SF3A2 [PMID 17332742]; WBP4 [PMID 16055720]; UBL5 (Y2H) [PMID 17145710]